Reaction: H2O + 2,4-Dihydroxybenzoyl-EntB <-> 2,4-Dihydroxybenzoate + EntB (SABIO-RK)

Escherichia coli: Thiolester hydrolases (EC 3.1.2), entH (P0A8Y8), entB (P0ADI4). Source: In vitro kinetic analysis of substrate specificity in enterobactin biosynthetic lower pathway enzymes provides insight into the biochemical function of the hot dog-fold thioesterase EntH (PMID 19119850).
  - H2O + 2,4-Dihydroxybenzoyl-EntB => 2,4-Dihydroxybenzoate + EntB; rate law Michaelis-Menten; recombinant; pH 7.5, 25 °C; kcat 3.7 ± 0.1 s^-1, Km(2,4-Dihydroxybenzoyl-EntB) 2.5e-05 ± 2e-06 M